3-(pyridin-3-ylsulfonyl)-5-(trifluoromethyl)-2H-chromen-2-one
Mus musculus, Comparative Toxicogenomics Database, MeSH C000623021

3-(pyridin-3-ylsulfonyl)-5-(trifluoromethyl)-2H-chromen-2-one results in increased expression of mRNA:
- Hmox1, Nqo1, Srxn1, Txnrd1 (PMID 28790194)

3-(pyridin-3-ylsulfonyl)-5-(trifluoromethyl)-2H-chromen-2-one results in increased activity of protein:
- Nqo1 (PMID 28790194)

Interactions in context:
- 3-(pyridin-3-ylsulfonyl)-5-(trifluoromethyl)-2H-chromen-2-one inhibits the reaction [Tobacco Smoke Pollution results in increased expression of CXCL1 protein] (PMID 28790194)
- [Tobacco Smoke Pollution co-treated with 3-(pyridin-3-ylsulfonyl)-5-(trifluoromethyl)-2H-chromen-2-one] results in increased expression of HMOX1 mRNA (PMID 28790194)
- [Tobacco Smoke Pollution co-treated with 3-(pyridin-3-ylsulfonyl)-5-(trifluoromethyl)-2H-chromen-2-one] results in increased expression of NQO1 mRNA (PMID 28790194)
- [Tobacco Smoke Pollution co-treated with 3-(pyridin-3-ylsulfonyl)-5-(trifluoromethyl)-2H-chromen-2-one] results in increased expression of SRXN1 mRNA (PMID 28790194)
- [Tobacco Smoke Pollution co-treated with 3-(pyridin-3-ylsulfonyl)-5-(trifluoromethyl)-2H-chromen-2-one] results in increased expression of TXNRD1 mRNA (PMID 28790194)

Effects on cell and tissue processes:
- 3-(pyridin-3-ylsulfonyl)-5-(trifluoromethyl)-2H-chromen-2-one inhibits the reaction [Tobacco Smoke Pollution results in increased cell population proliferation], in Lung, Neutrophils (PMID 28790194)
- 3-(pyridin-3-ylsulfonyl)-5-(trifluoromethyl)-2H-chromen-2-one inhibits the reaction [Tobacco Smoke Pollution results in increased cell population proliferation], in Lung, Leukocytes, Mononuclear (PMID 28790194)
